Fas (death receptor) signaling pathway and its inhibition
Inhibition of Death Receptor Signaling by Flice-Inhibitory Protein as a Mechanism for Immune Escape of Tumors. Lars E. French, et al. J Exp Med. 1999 Oct 4;190(7):891-894. PMC2195651, Figure 1

Fas (death receptor) signaling pathway and its inhibition. Fas (or other death receptor) signaling is triggered on target cells by receptor tri(multi)merization subsequent to FasL (or other appropriate trimeric death ligand). Subsequent recruitment of FADD (by DD–DD interaction) and procaspase-8 or -10 (by DED–DED interaction) leads to upstream caspase (caspase-8 or -10) autoactivation, which initiates apoptosis by subsequent cleavage of downstream effector caspases (caspase-3, -6, and -7). Death receptor apoptosis can be inhibited at different points (red): at the receptor level, e.g., by soluble ligands (a) and/or decoy receptors; (b) by receptor internalization, e.g., by adenovirus E3-10.4/14.5K (c); by downregulation of receptor expression, e.g., by oncogenic H-Ras (c); during signal transduction by FLIPs (d, e, and f); and at the effector stage (by caspase inhibitors, e.g., cowpox-encoded CrmA, baculovirus p35, adenovirus 14.7, and/or IAPs [g]).

Candidate Homo sapiens genes, from OCR of the figure and alias matching: FAS, HRAS, FADD, CRMA
